Interplay of transcription factors in suppression of UV-B induced flavonol accumulation by flg22
The interplay of transcription factors in suppression of UV-B induced flavonol accumulation by flg22. Dirk Schenke, et al. Plant Signal Behav. 2014;9:e28745. PMC4091570, F1

Figure 1. Working model displaying the interaction of transcription factors in regulation of the flavonol pathway genes (FPGs). The suppressive effect of flg22-induced signaling (MTI) on UV-B-activated FPG expression may be mediated by WRKY TFs via downregulating the positive regulator MYB12 and/or upregulating the negative regulator MYB4. The two MYB TFs are good candidates to recruit HAT or HDAC activity, respectively, thereby being responsible for changes in H3K9 acetylation at the FPG loci.

Text mining of the figure suggests these Homo sapiens genes: BAK1, SIRT1, ACE, HDAC5, SIRT2, HDAC1, HDAC6, HDAC10, COP1, HDAC11, HDAC8, SIRT7, HDAC2, SIRT4, HDAC4, SIRT6, SIRT3, HDAC7, SIRT5, HDAC9, SFTPA1, HDAC3
